UDP-N-acetyl-alpha-D-glucosamine biosynthesis in Escherichia coli (strain SMS-3-5 / SECEC)

Class: Nucleotide-sugar biosynthesis

Sub-pathway: N-acetyl-alpha-D-glucosamine 1-phosphate from alpha-D-glucosamine 6-phosphate (route II)
Step 2 of 2: Bifunctional protein GlmU, gene glmU (EcSMS35_4098), UniProt B1LL57, EC 2.7.7.23, 2.3.1.157
  alpha-D-glucosamine 1-phosphate + acetyl-CoA = N-acetyl-alpha-D-glucosamine 1-phosphate + CoA + H(+) [RHEA:13725]
  N-acetyl-alpha-D-glucosamine 1-phosphate + UTP + H(+) = UDP-N-acetyl-alpha-D-glucosamine + diphosphate [RHEA:13509]
  Cofactors: Mg(2+)
  Location: Cytoplasm
  Evidence for the pathway: by sequence model

Sub-pathway: UDP-N-acetyl-alpha-D-glucosamine from N-acetyl-alpha-D-glucosamine 1-phosphate
Step 1 of 1: Bifunctional protein GlmU, gene glmU (EcSMS35_4098), UniProt B1LL57, EC 2.7.7.23, 2.3.1.157
  alpha-D-glucosamine 1-phosphate + acetyl-CoA = N-acetyl-alpha-D-glucosamine 1-phosphate + CoA + H(+) [RHEA:13725]
  N-acetyl-alpha-D-glucosamine 1-phosphate + UTP + H(+) = UDP-N-acetyl-alpha-D-glucosamine + diphosphate [RHEA:13509]
  Cofactors: Mg(2+)
  Location: Cytoplasm
  Evidence for the pathway: by sequence model
